Kirrel1 (MGI:MGI:1891396)
GO-CAM causal activity model. Organism: Mus musculus.

Annotated activities:
- Kirrel1 acts causally upstream of or within cell-cell adhesion [genetic interaction: PMID 21306299]
- Kirrel1 acts causally upstream of or within renal protein absorption [mutant phenotype: PMID 11416156]
- Kirrel1 acts causally upstream of or within negative regulation of protein phosphorylation [genetic interaction: PMID 21306299]
- Kirrel1 acts causally upstream of or within positive regulation of actin filament polymerization [genetic interaction: PMID 17923684]
- Kirrel1 has protein binding; input Fyn [physical interaction: PMID 17923684]
- Kirrel1 has protein binding [physical interaction: PMID 17923684]
- Kirrel1 has protein binding; input Nphp1 [physical interaction: PMID 20233749]
Other statements:
- Kirrel1 (located in cell-cell junction) [direct assay: PMID 21306299]
- Kirrel1 (located in dendritic shaft (part of hippocampus CA1; part of pyramidal neuron)) [direct assay: PMID 16874800]
- Kirrel1 (located in plasma membrane) [direct assay: PMID 17923684]